Glycine biosynthesis in Salmonella newport (strain SL254)

Class: Amino-acid biosynthesis

Sub-pathway: glycine from L-serine
Step 1 of 1: Serine hydroxymethyltransferase, gene glyA (SNSL254_A2755), UniProt B4T1D1, EC 2.1.2.1
  (6R)-5,10-methylene-5,6,7,8-tetrahydrofolate + glycine + H2O = (6S)-5,6,7,8-tetrahydrofolate + L-serine [RHEA:15481]
  Cofactors: pyridoxal 5'-phosphate
  Location: Cytoplasm
  Evidence for the pathway: by sequence model
